Mercuric Chloride
Squalus acanthias, Comparative Toxicogenomics Database, MeSH D008627

Mercuric Chloride results in decreased activity of protein:
- CFTR (PMID 16236827)

Mercuric Chloride results in increased expression of protein:
- CYP1A1 (PMID 12173417)

Interactions in context:
- Dithiothreitol inhibits the reaction [Mercuric Chloride results in decreased activity of CFTR protein] (PMID 16236827)
- Mercuric Chloride inhibits the reaction [[Colforsin co-treated with 1-Methyl-3-isobutylxanthine] promotes the reaction [CFTR protein results in increased transport of Chlorides]] (PMID 16236827)
